ulp2
Schizosaccharomyces pombe, Gene Ontology annotations (PomBase)

Regulator gene: SPAC17A5.07c, SUMO deconjugating cysteine peptidase Ulp2

Targets (2):
- tif471 (SPAC17C9.03), translation initiation factor eIF4G: target of deSUMOylase activity, direct assay, during or as part of regulation of cytoplasmic translation, PMID 24818994
- pmt3 (SPBC365.06), small ubiquitin-like modifier pmt3: target of deSUMOylase activity, direct assay, during or as part of regulation of cytoplasmic translation, PMID 24818994
